Organism: Homo sapiens
Category: Drug Action

Description:
Ximelagatran is an anti-coagulant thrombin inhibitor that binds reversibly to the catalytic site and anion-binding exosite inhibiting the cleavage of fibrinogen into fibrin. Ximelagatran is used to treat heparin-induced thrombocytopenia as well as to prevent thrombosis. It is used in patients that are undergoing percutaneous coronary intervention or who have a risk in acute coronary syndromes caused by unstable angina or non-ST segment elevation. Thrombin is an important proteinase as it cleaves fibrinogen into fibrin monomers which help form the thrombus that forms the clot at the site of vascular injury. Because ximelagatran inhibits thrombin, clotting cannot form which is ideal for heart surgeries and some heart conditions. Ximelagatran should be monitored as it inhibits clotting so other injuries won't clot and it also can cause blood stagnation. Monitoring changes in hematocrit and blood pressure is extremely important when taking this drug. It is normally administered intravenously so that it is delivered to the site of action right away and can be controlled more easily. Ximelagatran is an anticoagulant drug used to prevent and treat blood clots, and was the first drug in the anticoagulant drug class to be able to be ingested orally. It was discontinued from distribution by its parent company AstraZeneca in 2006 as it was found to raise liver enzyme levels in patients and cause liver damage as a result.

Proteins:
Coagulation factor XIII A chain (F13A1, P00488); Coagulation factor XIII B chain (F13B, P05160); Coagulation factor VIII (F8, P00451); Coagulation factor IX (F9, P00740); Coagulation factor X (F10, P00742); Tissue factor (F3, P13726); Coagulation factor V (F5, P12259); Prothrombin (F2, P00734); Fibrinogen alpha chain (FGA, P02671); Fibrinogen beta chain (FGB, P02675); Fibrinogen gamma chain (FGG, P02679)

Compounds and other labels in the diagram:
Activation; Calcium; Ximelagatran

References:
PMID 18520712, PMID 12173205, PMID 30513232, PMID 18449412

Pathway: Ximelagatran Mechanism of Action Action Pathway (PW124551)